# DeoR DNA-binding transcriptional repressor (Nucleoside permease nupG, nupG, UniProt P0AFF4)

Organism: Escherichia coli K-12

## Function
Involved in nucleoside transmembrane transporter activity. Transports nucleosides with a high affinity. Driven by a proton motive force.

## Reactions it takes part in
DeoR DNA-binding transcriptional repressor => DeoR DNA-binding transcriptional repressor